Ppargc1a (MGI:MGI:1342774)
Organism: Mus musculus
Type: Gene Ontology causal activity model

Annotated activities:
- Ppargc1a has DNA binding [PMID 15681609]
- Ppargc1a has chromatin DNA binding [PMID 17952069]
- Ppargc1a has lncRNA binding; input Tug1 [PMID 27760051]
- Ppargc1a acts causally upstream of or within positive regulation of DNA-templated transcription [PMID 15681609]
- Ppargc1a acts causally upstream of or within mitochondrion organization [PMID 27760051]
- Ppargc1a acts causally upstream of or within regulation of DNA-templated transcription (input Hnf4a) [PMID 27471003]
- Ppargc1a acts causally upstream of or within cellular response to oxidative stress (occurs in neuron) [PMID 20566846]
- Ppargc1a acts causally upstream of or within positive regulation of transcription by RNA polymerase II [PMID 20385772]
- Ppargc1a acts causally upstream of or within respiratory electron transport chain [PMID 14744933]
- Ppargc1a acts causally upstream of or within response to muscle activity [PMID 20086200]
- Ppargc1a acts causally upstream of or within response to dietary excess [PMID 24726645]
- Ppargc1a acts causally upstream of or within negative regulation of neuron apoptotic process [PMID 20566846]
- Ppargc1a has protein binding; input Mybbp1a [PMID 14744933]
- Ppargc1a has protein binding; input Mnat1 [PMID 17276355]
- Ppargc1a has protein binding; input Cdc16 [PMID 14744933]
- Ppargc1a has protein binding; input Ppara [PMID 20385772]
- Ppargc1a has protein binding; input Anapc1 [PMID 14744933]
- Ppargc1a has transcription coactivator activity; input Hnf4a [PMID 27471003]
Other statements:
- Ppargc1a (located in chromatin) [PMID 27471003]
- Ppargc1a (located in nucleus) [PMID 17952069]